POGK: innate immunity interactions
Curated in InnateDB. Organism: Homo sapiens.

APP physically associates with POGK (physical association). protein array, PMID 21832049